A drug group

[Class]
  Neuropsychiatric agent
  DG01595  Cholinesterase inhibitor
  DG01593  Acetylcholinesterase inhibitor
  Ophthalmic agent
  DG03201  Intraocular pressure lowering agent

The drug group described above: Physostigmine
KEGG drug group DG01132

[Members]
  D00196  Physostigmine (USP)
  D02418  Physostigmine salicylate (JAN/USP)
  D03826  Physostigmine sulfate (USP)

[Comment]
  ATC code: S01EB05 V03AB19
